EC 2.1.2.2: phosphoribosylglycinamide formyltransferase 1

Other names: 2-amino-N-ribosylacetamide 5'-phosphate transformylase; 5,10-methenyltetrahydrofolate:2-amino-N-ribosylacetamide ribonucleotide transformylase; 5'-phosphoribosylglycinamide transformylase; GAR formyltransferase; GART; GAR TFase; GAR transformylase; glycinamide ribonucleotide transformylase
Class: Transferases (EC 2.-.-.-) > Transferring one-carbon groups (EC 2.1.-.-) > Hydroxymethyl-, formyl- and related transferases (EC 2.1.2.-)
Reaction catalysed:
- N(1)-(5-phospho-beta-D-ribosyl)glycinamide + (6R)-10-formyltetrahydrofolate = N(2)-formyl-N(1)-(5-phospho-beta-D-ribosyl)glycinamide + (6S)-5,6,7,8-tetrahydrofolate + H(+)
Rhea reactions: N(1)-(5-phospho-beta-D-ribosyl)glycinamide + (6R)-10-formyltetrahydrofolate = N(2)-formyl-N(1)-(5-phospho-beta-D-ribosyl)glycinamide + (6S)-5,6,7,8-tetrahydrofolate + H(+) (RHEA:15053)
Comments:
- Two enzymes are known to catalyze the third step in de novo purine biosynthesis.
- This enzyme utilizes 10-formyltetrahydrofolate as the formyl donor, while the other enzyme, EC 6.3.1.21, utilizes formate.
- In vertebrates this activity is catalyzed by a trifunctional enzyme that also catalyzes the activities of EC 6.3.4.13 and EC 6.3.3.1.
Cofactors recorded on its proteins: Mg(2+) (6), Mn(2+) (6)
Pathways recorded on its proteins:
- Purine metabolism; IMP biosynthesis via de novo pathway; N(2)-formyl-N(1)-(5-phospho-D-ribosyl)glycinamide from N(1)-(5-phospho-D-ribosyl)glycinamide (10-formyl THF route) (26)
- Purine metabolism; IMP biosynthesis via de novo pathway; 5-amino-1-(5-phospho-D-ribosyl)imidazole from N(2)-formyl-N(1)-(5-phospho-D-ribosyl)glycinamide (7)
- Purine metabolism; IMP biosynthesis via de novo pathway; N(1)-(5-phospho-D-ribosyl)glycinamide from 5-phospho-alpha-D-ribose 1-diphosphate (7)

Swiss-Prot proteins (26 in 26 organisms):
- Arabidopsis thaliana (Mouse-ear cress): PUR3 (P52422)
- Bacillus subtilis (strain 168): purN (P12040)
- Bos taurus (Bovine): GART (Q59A32)
- Chironomus tentans (Midge) (Camptochironomus tentans): GART (Q26255)
- Dictyostelium discoideum (Social amoeba): purN (Q54I60)
- Drosophila melanogaster (Fruit fly): Gart (P00967)
- Drosophila pseudoobscura pseudoobscura (Fruit fly): ade3 (P16340)
- Escherichia coli (strain K12): purN (P08179)
- Gallus gallus (Chicken): GART (P21872)
- Glycine max (Soybean) (Glycine hispida): PUR3 (Q42805)
- Haemophilus influenzae (strain ATCC 51907 / DSM 11121 / KW20 / Rd): purN (P43846)
- Homo sapiens (Human): GART (P22102)
- Mus musculus (Mouse): Gart (Q64737)
- Mycobacterium tuberculosis (strain ATCC 25618 / H37Rv): purN (P9WHM5)
- Mycobacterium tuberculosis (strain CDC 1551 / Oshkosh): purN (P9WHM4)
- Saccharomyces cerevisiae (strain ATCC 204508 / S288c) (Baker's yeast): ADE8 (P04161)
- Schizosaccharomyces pombe (strain 972 / ATCC 24843) (Fission yeast): ade5 (Q9UUK7)
- Staphylococcus aureus (strain COL): purN (Q5HH12)
- Staphylococcus aureus (strain MRSA252): purN (Q6GI12)
- Staphylococcus aureus (strain MSSA476): purN (Q6GAE1)
- Staphylococcus aureus (strain MW2): purN (Q8NX89)
- Staphylococcus aureus (strain Mu50 / ATCC 700699): purN (P65897)
- Staphylococcus aureus (strain N315): purN (P99162)
- Staphylococcus epidermidis (strain ATCC 12228 / FDA PCI 1200): purN (Q8CT28)
- Staphylococcus epidermidis (strain ATCC 35984 / DSM 28319 / BCRC 17069 / CCUG 31568 / BM 3577 / RP62A): purN (Q5HQ98)
- Vigna unguiculata (Cowpea): PUR3 (P52423)
